MNXR135514: R06644

Reaction: 9 malonyl-CoA + propanoyl-CoA = 9 CO2 + 9 CoA + 3,5,7,9,11,13,15,17,19-Nonaoxo-henicosanoyl-[acp]
Not balanced or not checked.
EC numbers: 2.3.1.-

The same reaction in each source database:
- ModelSEED rxn07134 (R06644): 9 Malonyl-CoA + Propionyl-CoA = 9 CoA + 9 CO2 + 3,5,7,9,11,13,15,17,19-Nonaoxo-henicosanoyl-[acp]
